MNXR134339: RXN-8757.c

Reaction: 4-pyridoxate = 5-formyl-3-hydroxy-2-methylpyridine-4-carboxylate
Not balanced or not checked.

The same reaction in each source database:
- ModelSEED rxn02146: 4-Pyridoxate = 2 H+ + 5-Formyl-3-hydroxy-2-methylpyridine-4-carboxylate
- ModelSEED rxn25130 (RXN-8757.c): 4-Pyridoxate = 2 H+ + 5-formyl-3-hydroxy-2-methylpyidine-4-carboxylate
